Relations of Homo sapiens MIR548AS in Comparative Toxicogenomics Database, through Pathway Commons

MIR548AS is affected by chromium(6+) [PMID 35101437].